Summary of the convergence of the E2–ERK and mTORC1 signaling pathways in regulating migration and invasion in LAM patient-derived cells
Integration of mTOR and estrogen–ERK2 signaling in lymphangioleiomyomatosis pathogenesis. Xiaoxiao Gu, et al. Proc Natl Acad Sci U S A. 2013 Sep 10;110(37):14960-14965. PMC3773757, F6

Summary of the convergence of the E2–ERK and mTORC1 signaling pathways in regulating migration and invasion in LAM patient-derived cells. These have TSC2 mutations and therefore are hyperactive in mTORC1 activity (). E2 activates the ERK pathway, uses biphasic and sustained ERK2 activation, and stimulates the transcriptional induction of the LRG, Fra1. Concurrently, constitutively activation of mTORC1 in LAM cells enhances the translation of accumulating Fra1 mRNA. Blocking mTORC1/S6K1 with either an mTORC1 inhibitor or an S6K1 inhibitor inhibits the phosphorylation of eIF4B and therefore decreases the translation efficiency of Fra1 and downstream cellular processes such as ZEB1/2 induction, EMT markers, and cell migration and invasion. Inhibitors used in this study are the transcription inhibitor ActD (5 µg/mL), the MEK1/2 inhibitor AZD6244 (AZD; 5 µM), the mTORC1 inhibitor rapamycin (rapa; 20 nM), and the S6K1 inhibitor PF4708671 (30 µM).

Text mining of the figure suggests these Homo sapiens genes: RHEB, EIF4B, ZEB2, ZEB1
